# The Phospholemman (PLM) Family (TC 1.A.27)

Transporter Classification Database family. Class 1: Channels/Pores; subclass 1.A: α-Type Channels. Superfamily: Phospholemman/SIMP/Viroporin (PSV) Superfamily. 18 transport systems.

1.A.27.1.1  Phospholemman (PLM; FXYD1) forms anion channels and regulates L-type Ca2+ channels as well as several other cation transport systems in cardiac myocytes (Zhang et al. 2015), most importantly the Na+,K+-ATPase (Pavlovic et al. 2013). Palmitoylation of the mammalian Na+ pump's accessory subunit PLM by the cell surface palmitoyl acyl transferase DHHC5 leads to pump inhibition, possibly by altering the relationship between the pump's catalytic α-subunit and specifically bound membrane lipids (Howie et al. 2018). PLM is also regulated by phosphorylation and glutathionylation (Pavlovic et al. 2013). and phosphorylation couteracts the inhibitory effect of palmitoylation (Cheung et al. 2013). The human ortholog has UniProt acc #O00168 and is 89% identical to the dog protein, with all of the difference occurring in the first 20 aas. Palmitoylation affects the regulation of cardiac electrophysiology, by modifying the sodium-calcium exchanger, phospholemman and the cardiac sodium pump, as well as the voltage-gated sodium channel (Essandoh et al. 2020). The conserved FXYD motif is found in this protein as residues 29-32.
Example: PLM of Canis familiaris [Animals]
Substrates: anion, hygromycin B
Protein: FXYD1 (P56513) - Phospholemman - Canis lupus familiaris (Dog) (Canis familiaris) - 1 TMS - Membrane / Single-pass type I membrane protein
PMIDs: 1710217
Pfam: PF02038

1.A.27.1.2  Cl- conductance inducer protein, Mat-8, of 88 aas and 1 TMS.
Example: Mat-8 of Mus musculus [Animals]
Substrates: chloride
Protein: Fxyd3 (Q61835) - FXYD domain-containing ion transport regulator 3 - Mus musculus (Mouse) - 1 TMS - Membrane / Single-pass type I membrane protein
PMIDs: 7970700, 15489334, 7836447
Pfam: PF02038

1.A.27.1.3  FXYD6 regulator of Na,K-ATPase in the ear and taste buds, phosphohippolin, of 95 aas and 1 TMS (Delprat et al., 2007; Shindo et al., 2011). It is expressed in the central nervous system (Kadowaki et al. 2004).
Example: FXYD6 of Homo sapiens (Q9H0Q3) [Animals]
Substrates: anion
Protein: FXYD6 (Q9H0Q3) - FXYD domain-containing ion transport regulator 6 - Homo sapiens (Human) - 1 TMS - Membrane / Single-pass type I membrane protein
OMIM: 181500, 603342, 606683
PMIDs: 11230166, 12975309, 14702039, 17974005, 15489334, 17357072
Pfam: PF02038

1.A.27.1.4  The sterol (dexamethasone, aldosterone) and low NaCl diet-inducible FXYD domain-containing ion transport regulator 4 precursor (Channel inducing factor, CHIF). It is an IsK-like MinK homologue (Attali et al., 1995). It regulates the Na+,K+-ATPase and the KCNQ1 channel protein as well as other ICNQ channels, opening them at all membrane potentials (Jespersen et al. 2006). CHIF as an indirect modulator of several different ion transport mechanisms, consistent with regulation of the Na+-K+-ATPase as the common denominator (Goldschmidt et al. 2004).
Example: CHIF of Rattus norvegicus (Q63113) [Animals]
Substrates: anion
Protein: Fxyd4 (Q63113) - FXYD domain-containing ion transport regulator 4 - Rattus norvegicus (Rat) - 1 TMS - Membrane / Single-pass type I membrane protein
Structures: 2JP3
PMIDs: 7597086, 8843704
Pfam: PF02038

1.A.27.1.5  FXYD3 (FXYD-3; Mat-8; PLML) with two splice variants, one of 87 aas with 2 TMSs (an N-terminal leader sequence and a central very hydrophobic TMS) and the other of 116 aas and 2 TMSs (Bibert et al. 2006). Both FXYD3 variants co-immunoprecipitate with the Na,K-ATPase. They both associate stably with Na,K-ATPase isozymes but not with the H,K-ATPase or Ca-ATPase. The short human FXYD3 has 72% sequence identity with mouse FXYD3, whereas long human FXYD3 is identical to the short human FXYD3 but has a 26-amino acid insertion after the transmembrane domain. Short and long human FXYD3 RNAs and proteins are differentially expressed during differentiation with long FXYD3 being mainly expressed in nondifferentiated cells while short FXYD3 is expressed in differentiated cells (Bibert et al. 2006). Overexpression of FXYD3, as it occurs in pancreatic cancer, may contribute to the proliferative activity of this malignancy (Kayed et al. 2006). FXYD3 functionally demarcates an ancestral breast cancer stem cell subpopulation with features of drug-tolerant persisters (Li et al. 2023).
Example: FXYD3 of Homo sapiens
Substrates: anion
Proteins: FXYD3 (Q14802) - FXYD domain-containing ion transport regulator 3 - Homo sapiens (Human) - 1 TMS - Membrane / Single-pass type I membrane protein; FXYD3 (S4R445) - FXYD domain-containing ion transport regulator 3 - Homo sapiens (Human) - 1 TMS

1.A.27.1.6  FXYD4 of 89 aas and 1 TMS.
Example: FXYD4 of Homo sapiens
Protein: FXYD4 (P59646) - FXYD domain-containing ion transport regulator 4 - Homo sapiens (Human) - 1 TMS - Membrane / Single-pass type I membrane protein

1.A.27.1.7  FXYD7 of 80 aas and 1 TMS. The TMS mediates the complex interactions with the Na,K-ATPase (Li et al. 2005). The brain-specific FXYD7 is a member of the FXYD family that associates with the alpha1-beta1 Na,K-ATPase isozyme and induces a 2-fold decrease in its apparent K+ affinity. In contrast to FXYD2 and FXYD4, the conserved FXYD motif in the extracytoplasmic domain is not involved in the association of FXYD7 with the Na,K-ATPase. The conserved Gly40 and Gly29, located on the same face of the TMS, were implicated in the association with and the regulation of Na,K-ATPase (Crambert et al. 2004). The C-terminal valine residue is involved in ER export of FXYD7. FXYDs are a vertebrate innovation and an important site of hormonal action (Pirkmajer and Chibalin 2019).
Example: FXYD7 of Homo sapiens
Protein: FXYD7 (P58549) - FXYD domain-containing ion transport regulator 7 - Homo sapiens (Human) - 1 TMS - Membrane / Single-pass membrane protein

1.A.27.1.8  Phospholemman, FXYD1 or PLM of 92 aas and 1 TMS. See 1.A.27.1.1 for details for the dog ortholog. Palmitoylation affects the regulation of cardiac electrophysiology, by modifying the sodium-calcium exchanger, phospholemman and the cardiac sodium pump, as well as the voltage-gated sodium channel (Essandoh et al. 2020). Palmitoylation of PLM inhibits the Na+ K+-ATPase while phosphorylation reverses this inhibition. The conserved FXYD motif is found in this protein at residues 29-32 (Cheung et al. 2013). Dreammist in zebrafish, a neuronal-expressed phospholemman homolog, is important for regulating sleep-wake behaviour (Barlow et al. 2023).
Example: PLM of Homo sapiens
Substrates: anion
Protein: FXYD1 (O00168) - Phospholemman - Homo sapiens (Human) - 1 TMS
Structures: 2JO1

1.A.27.2.1  γ-subunit (proteolipid) of Na+,K+-ATPase, FXYD2. Also functions as a cation-selective channel (Sha et al. 2008).
Example: FXYD2 channel and γ-subunit of the Na+,K+-ATPase of Homo sapiens [Animals]
Substrates: ion
Protein: FXYD2 (P54710) - Sodium/potassium-transporting ATPase subunit gamma - Homo sapiens (Human) - 1 TMS - Membrane / Single-pass type III membrane protein
Structures: 2MKV
OMIM: 154020, 601814
PMIDs: 9048881, 11112438, 11062458, 15489334
Pfam: PF02038

1.A.27.2.2  Sodium/potassium-transporting ATPase subunit gamma isoform X1of 82 aas and 1 TMS.
Example: γ-subunit of Pseudopodoces humilis
Protein: XP_014115346.1 - PREDICTED: sodium/potassium-transporting ATPase subunit gamma isoform X1 - Pseudopodoces humilis - 1 TMS

1.A.27.2.3  Sodium/potassium-transporting ATPase subunit gamma of 61 aas and 1 TMS.
Example: γ-subunit of Xenopus tropicalis (tropical clawed frog)
Protein: NP_001116266.1 - sodium/potassium-transporting ATPase subunit gamma - Xenopus tropicalis - 1 TMS

1.A.27.2.4  Sodium/potassium-transporting ATPase subunit gamma isoform X1
Example: Na+, K+-ATPase regulator of Mus pahari (shrew mouse)
Protein: XP_029399360.1 - sodium/potassium-transporting ATPase subunit gamma isoform X1 - Mus pahari - 1 TMS

1.A.27.2.5  Sodium/potassium-transporting ATPase subunit gamma isoform X1of 65 aas and 1 TMS. The 3-d structure of a 31 aa peptide including the single TMS is available (PDB# 2N23).
Example: γ-subunit of Sus scrofa (pig)
Protein: XP_005656685 - Sus scrofa

1.A.27.3.1  FXYD5 regulator of Na,K+-ATPase and ion channel activities of 178 aas and 1 C-terminal TMS. FXYD5 interacts directly with the Na+,K+-ATPase via their TMSs to affect the Vmax of the latter, and residues involved have been identified (Lubarski et al. 2007).
Example: FXYD5 of Homo sapiens (178 aas; Q96DB9) [Animals]
Substrates: ion
Protein: FXYD5 (Q96DB9) - FXYD domain-containing ion transport regulator 5 - Homo sapiens (Human) - 1 TMS - Membrane / Single-pass type I membrane protein
OMIM: 606669
PMIDs: 11342114, 11756660, 11042152, 12975309, 15057824, 15489334
Pfam: PF02038

1.A.27.3.2  FXYD domain-containing ion transport regulator 5-like isoform X2 of 89 aas and 2 TMSs.
Example: FXYD regulator of Ornithorhynchus anatinus (platypus)
Protein: XP_028921189.1 - FXYD domain-containing ion transport regulator 5-like isoform X2 - Ornithorhynchus anatinus - 2 TMS

1.A.27.3.3  FXYD domain-containing ion transport regulator 5-like isoform X1 of 101 aas and 2 TMSs, N- and C-terminal. TC Blast with this protein retrieves 1.G.12.2.3 with about 90 residues aligning with 29% identity and 45% similarity. These two families may be related.
Example: FXYD domain protein of Carassius auratus (goldfish)
Protein: XP_026106907.1 - FXYD domain-containing ion transport regulator 5-like isoform X1 - Carassius auratus - 1 TMS

1.A.27.3.4  FXYD domain-containing ion transport regulator 5-like isoform X2 of 174 aas and 2 TMSs, N- and C-terminal.
Example: FXYD domain protein of Denticeps clupeoides (denticle herring)
Protein: XP_028835970.1 - FXYD domain-containing ion transport regulator 5-like isoform X2 - Denticeps clupeoides - 1 TMS

1.A.27.3.5  FXYD domain-containing ion transport regulator 5-like isoform X2 of 170aas and 2 TMSs.
Example: FXYD domain protein of Rhinatrema bivittatum (two-lined caecilian)
Protein: XP_029432181.1 - FXYD domain-containing ion transport regulator 5-like isoform X2 - Rhinatrema bivittatum - 1 TMS